Organism: Homo sapiens

Regulation collected from pathway and interaction resources:
AR (Androgen receptor) regulates transcription of [this gene product] [HTRIdb; PMID 20610535]

Intercellular roles and location: plasma membrane, receptor

Target: TRBV11-2
Identifier: A0A584
Protein name: T cell receptor beta variable 11-2